# NCOR-SIN3-HDAC1 complex

Organism: Homo sapiens
Source: CORUM
Cell line: HL-60 cells
Purification: pull down
Reference: PMID 9150137

N-CoR directly interact with mSin3A.

Subunits (3):
- NCOR2 (nuclear receptor corepressor 2): Nuclear receptor corepressor 2
- HDAC1 (histone deacetylase 1): Histone deacetylase 1
- SIN3A (SIN3 transcription regulator family member A): Paired amphipathic helix protein Sin3a

Functions: nucleus; DNA topological change; protein deacetylation; hormone-mediated signaling pathway; RNA biosynthetic process; negative regulation of DNA-templated transcription; chromosome organization
